Nicotine (part 1 of 4)
Mus musculus, Comparative Toxicogenomics Database, MeSH D009538

Nicotine results in increased expression of mRNA:
- Ak3, Atf3, Btg2, Ccdc88a, Ccn1, Ddit4, Dusp1, Dusp6, Egr1, Egr2, Emcn, Errfi1, Fbn1, Fos, Fosb, Galk2, Gem, Gprasp1, Hnrnpa3, Hnrnph2, Junb, Klf10, Klf4, Mettl3, Mrpl54, Nedd9, Nfkbia, Nr4a1, Pcf11, Per1, Plk2, Ppan, Rgs2, Sc5d, Sgk1, Sub1, Tiparp, Txnip (PMID 17456735)
- Abcg2, Acta1, Actb, Adk, Alox12e, Apoe, Capn10, Ceacam1, Dhx36, F3, Fxyd1, Gcnt2, Gfap, Grik2, H2-K1, Hnrnpll, Hnrnpr, Igf2bp2, Itgav, Kcnh2, Myo9a, Nudt4, Qki, Rbbp9, Rhob, Rlbp1, Sar1b, Scd1, Sfpq, Tfdp1, Tmem97, Uri1, Vamp4, Zcchc7, Zfp125 (PMID 17997037)
- Abtb3, Ak5, Aqp4, Bcas1, Bcl11b, Camk2a, Cbln1, Ccdc136, Cirbp, Cnr1, Gabrg2, Gjc2, Gpr6, Gpr88, Gprc5b, Grm5, Hmgcs1, Hpca, Hsd11b1, Litaf, Lpl, Nrxn3, Pdlim2, Phldb1, Pllp, Rph3a, Sdc4, Serpinb1a, Tmcc3, Tmem125, Tmem63a, Tomm70a, Zic1 (PMID 21955143)
- Akt1, Akt2, Creb1, Creb3, Creb5, Crebbp, Gsk3a, Gsk3b, Pdk1, Pdk2 (PMID 31945395)
- Brd2, Ctnnb1, Dvl2, Gatad2b, Irf9, Mast2, Sost, Wnt4 (PMID 33640489)
- Alox12, Nos2, Pdgfb, Ptgs2, Vcam1 (PMID 16254210)
- Chrna4, Chrna5, Chrna6, Chrnb2, Chrnb4 (PMID 29293602)
- Col1a1, Col3a1, Edn1, Fn1, Ngf (PMID 33082140)
- Cebpa, Fasn, Pparg, Srebf1 (PMID 31622651)
- Fgf2, Tgfb1, Vegfa (PMID 32512034)
- Cdkn1a, Cdkn2a (PMID 32473187)
- Chrna3, Chrna7 (PMID 17135361)
- Chrna9, Hdac4 (PMID 31846720)
- Il12b, Tnf (PMID 21237301)
- Sftpa1, Sftpc (PMID 9458815)
- Atoh1 (PMID 23056257)
- Bax (PMID 15831280)
- Becn1 (PMID 30605750)
- Cacna1f (PMID 11756415)
- Casp3 (PMID 22687363)
- Cyp2d22 (PMID 19594327)
- Gja1 (PMID 36720419)
- Hmox1 (PMID 24095726)
- Pou5f1 (PMID 15612475)
- Ryr2 (PMID 21113126)
- Trp53 (PMID 30896085)
- Zfp36 (PMID 22093924)
- Zfp42 (PMID 15749260)

Nicotine results in decreased expression of mRNA:
- Adgra1, Adora2a, Ano3, Arpp21, Atrx, Bok, Cap1, Cck, Cmtm5, Crh, Cryab, Csdc2, Dhcr24, Dlg4, Drd1, Efhd1, Egr3, Fam107a, Foxp1, Fxyd7, Gal, Gcnt2, Gfap, Gng11, Hnrnpl, Homer1, Igsf1, Lin7c, Lmo7, Mctp1, Nr4a1, Nrn1, Ntng1, Opalin, Patj, Pde10a, Piga, Plcd4, Plekhg1, Ppp3r1, Prkcd, Prr18, Pvalb, Ramp3, Rem2, S100b, Septin8, Serpinf1, Sertad4, Shox2, Slc17a6, Slc6a7, Sowaha, St8sia3, Strip2, Syne1, Syt9, Tmem163, Tubb4a, Ugt1a5 (PMID 21955143)
- Acot13, Acp1, Arid1a, B4galt2, Camk4, Cetn2, Egr1, Emc3, Enc1, Etfb, Fam120a, Fbxw5, Gstk1, Id1, Idi1, Jagn1, Junb, Klf10, Mrm3, Mrpl41, Myo5b, Nme6, Pes1, Phxr5, Pick1, Pla2g12a, Plod3, Ppp2r5d, Psmg1, Rbck1, S1pr1, Sap30l, Sgpp1, Snrk, Srgap2, Sst, Tex264, Twf2, Yipf4, Znrf1 (PMID 17997037)
- Avp, Dusp11, Eng, H2az2, H2bc4, Id3, Inppl1, Irf8, Irgm2, Lyl1, Phtf1, Psmc4, Rnf145, Sox18, Vwf, Zfp30 (PMID 17456735)
- Bax, Braf, Casp3, Ccnd1, Cdk4, Chrna4, Mapk11, Mapk13, Mapk3, Myc, Nfkb1, Nos2, Rela (PMID 17135361)
- Cav2, Gsk3b, Gstm2, Mir15b, Prg4, Rps5, S100a6 (PMID 33640489)
- Mir98, Mirlet7b, Mirlet7d, Mirlet7e, Mirlet7g, Mirlet7i (PMID 33082140)
- Bcl2l1, Hif1a, Sirt1 (PMID 22687363)
- Ccl2, Cxcl1, Il6 (PMID 22093924)
- Cyp11a1, Star (PMID 31846720)
- Il10, Tgfb1 (PMID 21237301)
- Bcl2 (PMID 15831280)
- Ptges (PMID 24380835)
- Slc6a3 (PMID 31945395)

Nicotine results in increased expression of protein:
- Acta2, Alb, Gja1 (PMID 36720419)
- Cacna1c, Cacna1d, Cacna2d1 (PMID 11756415)
- Cdkn1a, Nanog, Trp53 (PMID 31507073)
- Ctnnb1, Dvl2, Wnt4 (PMID 33640489)
- Cxcl1, Il1b, Tnf (PMID 16254210)
- Edn1, Fn1, Ngf (PMID 33082140)
- Bcl2, Cldn4 (PMID 31783125)
- Chrna4, Chrna7 (PMID 14500745)
- Egr1, Fgf2 (PMID 31622651)
- Abcg1 (PMID 31629012)
- Acsl6 (PMID 22205969)
- Ccnd1 (PMID 15574422)
- Cdkn2a (PMID 32473187)
- Chrnb2 (PMID 7756618)
- Cyp2d22 (PMID 19594327)
- Drd3 (PMID 31945395)
- Fos (PMID 15857624)
- Havcr1 (PMID 21511693)
- Hdac4 (PMID 31846720)
- Hint1 (PMID 20514075)
- Hmox1 (PMID 23942037)
- Nox4 (PMID 20685820)
- Zfp36 (PMID 22093924)

Nicotine results in decreased expression of protein:
- Bax, Braf, Casp3, Ccnd1, Cdk4, Mapk3, Nfkb1, Nos2, Rela (PMID 17135361)
- Cldn4, Nr3c1, Plin2 (PMID 31783125)
- Cyp11a1, Star (PMID 31846720)
- Hand1, Hdac2 (PMID 31507073)
- Il6, Tnf (PMID 25396421)
- Mmp2, Mmp9 (PMID 20448088)
- Foxp3 (PMID 31629012)
- Gsk3b (PMID 33640489)
- Htr1a (PMID 21324836)
- Pcna (PMID 30896085)
- Pparg (PMID 33082140)
- Ptges (PMID 24380835)
- Slbp (PMID 35929799)
- Slc6a3 (PMID 31945395)
- Sod2 (PMID 22687363)
- Trp53 (PMID 18835254)

Nicotine results in increased phosphorylation of protein:
- Jun, Mapk8 (PMID 21511693)
- Mapk1, Mapk3 (PMID 12460746)
- Rb1 (PMID 15574422)
- Rps6 (PMID 31629012)
- Stat3 (PMID 24095726)

Nicotine results in decreased secretion of protein:
- Ccl2, Cxcl1 (PMID 22093924)
- Il10 (PMID 21237301)

Nicotine results in increased secretion of protein:
- Il1b, Il6 (PMID 32473187)
- Tnf (PMID 21237301)

Nicotine results in decreased phosphorylation of protein:
- Akt1 (PMID 31783125)
- Stat5a (PMID 31629012)

Nicotine results in decreased activity of protein:
- Cat, Gsr (PMID 19778253)

Nicotine results in increased activity of promoter:
- Ccnd1 (PMID 15574422)
- Chga (PMID 12799369)

Nicotine results in decreased expression of protein alternative form:
- App (PMID 17135361)

Nicotine results in increased activity of protein:
- Casp3 (PMID 15831280)

Nicotine results in increased cleavage of protein:
- Casp3 (PMID 31783125)

Nicotine results in increased expression of protein modified form:
- Casp3 (PMID 15831280)

Nicotine binds to protein:
- Chrna1 (PMID 19690163)

Nicotine deficiency affects the expression of protein:
- Fos (PMID 27126842)

Nicotine results in increased methylation of gene:
- Mir15b (PMID 33640489)

Nicotine affects the localization of protein:
- Raf1 (PMID 15574422)

Nicotine results in increased methylation of promoter:
- Slc6a3 (PMID 31945395)

Interactions in context:
- [Nicotine co-treated with 1-Methyl-4-phenyl-1,2,3,6-tetrahydropyridine] results in decreased expression of ACAA2 mRNA (PMID 20230807)
- Nicotine promotes the reaction [1-Methyl-4-phenyl-1,2,3,6-tetrahydropyridine results in decreased expression of ACAA2 mRNA] (PMID 20230807)
- Mecamylamine inhibits the reaction [Nicotine results in increased expression of ACSL6 protein] (PMID 22205969)
- Nicotine promotes the reaction [Carbon Tetrachloride results in increased expression of ACTA2 mRNA] (PMID 33640489)
- Nicotine promotes the reaction [Carbon Tetrachloride results in increased expression of ACTA2 protein] (PMID 33640489)
- Nicotine promotes the reaction [Quartz results in increased expression of ACTA2 protein] (PMID 36868510)
- [Nicotine co-treated with 1-Methyl-4-phenyl-1,2,3,6-tetrahydropyridine] results in increased expression of ACTR1A mRNA (PMID 20230807)
- Nicotine inhibits the reaction [1-Methyl-4-phenyl-1,2,3,6-tetrahydropyridine results in increased expression of ACTR1A mRNA] (PMID 20230807)
- [Nicotine co-treated with 1-Methyl-4-phenyl-1,2,3,6-tetrahydropyridine] results in decreased expression of ADCY7 mRNA (PMID 20230807)
- Nicotine inhibits the reaction [1-Methyl-4-phenyl-1,2,3,6-tetrahydropyridine results in decreased expression of ADCY7 mRNA] (PMID 20230807)
- [Nicotine co-treated with 1-Methyl-4-phenyl-1,2,3,6-tetrahydropyridine] results in increased expression of ADGRL1 mRNA (PMID 20230807)
- Nicotine promotes the reaction [1-Methyl-4-phenyl-1,2,3,6-tetrahydropyridine results in increased expression of ADGRL1 mRNA] (PMID 20230807)
- [Nicotine co-treated with 1-Methyl-4-phenyl-1,2,3,6-tetrahydropyridine] results in increased expression of ADNP mRNA (PMID 20230807)
- Nicotine inhibits the reaction [1-Methyl-4-phenyl-1,2,3,6-tetrahydropyridine results in decreased expression of ADNP mRNA] (PMID 20230807)
- [Nicotine co-treated with 1-Methyl-4-phenyl-1,2,3,6-tetrahydropyridine] results in decreased expression of AKR1A1 mRNA (PMID 20230807)
- Nicotine inhibits the reaction [1-Methyl-4-phenyl-1,2,3,6-tetrahydropyridine results in increased expression of AKR1A1 mRNA] (PMID 20230807)
- [Nicotine co-treated with 1-Methyl-4-phenyl-1,2,3,6-tetrahydropyridine] results in decreased expression of ALDH1A1 mRNA (PMID 20230807)
- Nicotine inhibits the reaction [1-Methyl-4-phenyl-1,2,3,6-tetrahydropyridine results in decreased expression of ALDH1A1 mRNA] (PMID 20230807)
- [Nicotine co-treated with 1-Methyl-4-phenyl-1,2,3,6-tetrahydropyridine] results in increased expression of APEX1 mRNA (PMID 20230807)
- Nicotine inhibits the reaction [1-Methyl-4-phenyl-1,2,3,6-tetrahydropyridine results in increased expression of APEX1 mRNA] (PMID 20230807)
- [Nicotine co-treated with 1-Methyl-4-phenyl-1,2,3,6-tetrahydropyridine] results in decreased expression of API5 mRNA (PMID 20230807)
- Nicotine inhibits the reaction [1-Methyl-4-phenyl-1,2,3,6-tetrahydropyridine results in decreased expression of API5 mRNA] (PMID 20230807)
- [Nicotine co-treated with 1-Methyl-4-phenyl-1,2,3,6-tetrahydropyridine] results in decreased expression of ARF1 mRNA (PMID 20230807)
- Nicotine inhibits the reaction [1-Methyl-4-phenyl-1,2,3,6-tetrahydropyridine results in decreased expression of ARF1 mRNA] (PMID 20230807)
- [Nicotine co-treated with 1-Methyl-4-phenyl-1,2,3,6-tetrahydropyridine] results in decreased expression of ARF3 mRNA (PMID 20230807)
- Nicotine inhibits the reaction [1-Methyl-4-phenyl-1,2,3,6-tetrahydropyridine results in decreased expression of ARF3 mRNA] (PMID 20230807)
- ARVCF gene mutant form results in decreased susceptibility to Nicotine (PMID 38025780)
- [Nicotine co-treated with 1-Methyl-4-phenyl-1,2,3,6-tetrahydropyridine] results in decreased expression of ASPM mRNA (PMID 20230807)
- Nicotine inhibits the reaction [1-Methyl-4-phenyl-1,2,3,6-tetrahydropyridine results in decreased expression of ASPM mRNA] (PMID 20230807)
- Dihydro-beta-Erythroidine inhibits the reaction [Nicotine results in increased expression of ATOH1 mRNA] (PMID 23056257)
- [Nicotine co-treated with 1-Methyl-4-phenyl-1,2,3,6-tetrahydropyridine] results in decreased expression of ATP6V0A4 mRNA (PMID 20230807)
- Nicotine inhibits the reaction [1-Methyl-4-phenyl-1,2,3,6-tetrahydropyridine results in decreased expression of ATP6V0A4 mRNA] (PMID 20230807)
- [Nicotine co-treated with 1-Methyl-4-phenyl-1,2,3,6-tetrahydropyridine] results in decreased expression of ATP9A mRNA (PMID 20230807)
- Nicotine inhibits the reaction [1-Methyl-4-phenyl-1,2,3,6-tetrahydropyridine results in decreased expression of ATP9A mRNA] (PMID 20230807)
- [Nicotine co-treated with 1-Methyl-4-phenyl-1,2,3,6-tetrahydropyridine] results in increased expression of ATRN mRNA (PMID 20230807)
- Nicotine inhibits the reaction [1-Methyl-4-phenyl-1,2,3,6-tetrahydropyridine results in increased expression of ATRN mRNA] (PMID 20230807)
- [Nicotine co-treated with 1-Methyl-4-phenyl-1,2,3,6-tetrahydropyridine] results in decreased expression of BAP1 mRNA (PMID 20230807)
- Nicotine inhibits the reaction [1-Methyl-4-phenyl-1,2,3,6-tetrahydropyridine results in increased expression of BAP1 mRNA] (PMID 20230807)
- royal jelly inhibits the reaction [Nicotine results in decreased expression of BCL2 mRNA] (PMID 30896085)
- Resveratrol inhibits the reaction [Nicotine results in decreased expression of BCL2L1 mRNA] (PMID 22687363)
- [Nicotine co-treated with 1-Methyl-4-phenyl-1,2,3,6-tetrahydropyridine] results in decreased expression of BCL2L10 mRNA (PMID 20230807)
- Nicotine inhibits the reaction [1-Methyl-4-phenyl-1,2,3,6-tetrahydropyridine results in decreased expression of BCL2L10 mRNA] (PMID 20230807)
- [Nicotine co-treated with Quartz] results in increased expression of BDNF protein (PMID 36868510)
- Nicotine promotes the reaction [Dextran Sulfate results in increased expression of BECN1 protein] (PMID 31926917)
- [BMP7 protein co-treated with INS1 protein co-treated with Triiodothyronine co-treated with 1-Methyl-3-isobutylxanthine co-treated with Dexamethasone co-treated with Indomethacin co-treated with Nicotine] affects the expression of CS mRNA (PMID 33091441)
- [BMP7 protein co-treated with INS1 protein co-treated with Triiodothyronine co-treated with 1-Methyl-3-isobutylxanthine co-treated with Dexamethasone co-treated with Indomethacin co-treated with Nicotine] affects the expression of HGF mRNA (PMID 33091441)
- [BMP7 protein co-treated with INS1 protein co-treated with Triiodothyronine co-treated with 1-Methyl-3-isobutylxanthine co-treated with Dexamethasone co-treated with Indomethacin co-treated with Nicotine] affects the expression of MMP2 mRNA (PMID 33091441)
- [BMP7 protein co-treated with INS1 protein co-treated with Triiodothyronine co-treated with 1-Methyl-3-isobutylxanthine co-treated with Dexamethasone co-treated with Indomethacin co-treated with Nicotine] affects the expression of PPARGC1A mRNA (PMID 33091441)
- [BMP7 protein co-treated with INS1 protein co-treated with Triiodothyronine co-treated with 1-Methyl-3-isobutylxanthine co-treated with Dexamethasone co-treated with Indomethacin co-treated with Nicotine] affects the expression of PPARGC1A protein (PMID 33091441)
- [BMP7 protein co-treated with INS1 protein co-treated with Triiodothyronine co-treated with 1-Methyl-3-isobutylxanthine co-treated with Dexamethasone co-treated with Indomethacin co-treated with Nicotine] affects the expression of PRDM16 mRNA (PMID 33091441)
- [BMP7 protein co-treated with INS1 protein co-treated with Triiodothyronine co-treated with 1-Methyl-3-isobutylxanthine co-treated with Dexamethasone co-treated with Indomethacin co-treated with Nicotine] affects the expression of UCP1 mRNA (PMID 33091441)
- [BMP7 protein co-treated with INS1 protein co-treated with Triiodothyronine co-treated with 1-Methyl-3-isobutylxanthine co-treated with Dexamethasone co-treated with Indomethacin co-treated with Nicotine] affects the expression of UCP1 protein (PMID 33091441)
- [BMP7 protein co-treated with INS1 protein co-treated with Triiodothyronine co-treated with 1-Methyl-3-isobutylxanthine co-treated with Dexamethasone co-treated with Indomethacin co-treated with Nicotine] affects the expression of VEGFA mRNA (PMID 33091441)
- [Nicotine co-treated with 1-Methyl-4-phenyl-1,2,3,6-tetrahydropyridine] results in increased expression of BNIP3 mRNA (PMID 20230807)
- Nicotine inhibits the reaction [1-Methyl-4-phenyl-1,2,3,6-tetrahydropyridine results in increased expression of BNIP3 mRNA] (PMID 20230807)
- [Nicotine co-treated with 1-Methyl-4-phenyl-1,2,3,6-tetrahydropyridine] results in increased expression of C1R mRNA (PMID 20230807)
- Nicotine inhibits the reaction [1-Methyl-4-phenyl-1,2,3,6-tetrahydropyridine results in increased expression of C1R mRNA] (PMID 20230807)
- Nicotine inhibits the reaction [1-Methyl-4-phenyl-1,2,3,6-tetrahydropyridine results in increased expression of C1S mRNA] (PMID 20230807)
- [Nicotine co-treated with 1-Methyl-4-phenyl-1,2,3,6-tetrahydropyridine] results in decreased expression of CALM1 mRNA (PMID 20230807)
- Nicotine inhibits the reaction [1-Methyl-4-phenyl-1,2,3,6-tetrahydropyridine results in decreased expression of CALM1 mRNA] (PMID 20230807)
- [Nicotine co-treated with 1-Methyl-4-phenyl-1,2,3,6-tetrahydropyridine] results in increased expression of CASP12 mRNA (PMID 20230807)
- Nicotine inhibits the reaction [1-Methyl-4-phenyl-1,2,3,6-tetrahydropyridine results in increased expression of CASP12 mRNA] (PMID 20230807)
- [Nicotine co-treated with Polylactic Acid-Polyglycolic Acid Copolymer] inhibits the reaction [1-Methyl-4-phenyl-1,2,3,6-tetrahydropyridine results in increased expression of CASP3 protein] (PMID 23933227)
- Nicotine inhibits the reaction [1-Methyl-4-phenyl-1,2,3,6-tetrahydropyridine results in increased expression of CASP3 protein] (PMID 23933227)
- Resveratrol inhibits the reaction [Nicotine results in increased expression of CASP3 mRNA] (PMID 22687363)
- royal jelly inhibits the reaction [Nicotine results in increased expression of CASP3 mRNA] (PMID 30896085)
- [Nicotine co-treated with 1-Methyl-4-phenyl-1,2,3,6-tetrahydropyridine] results in decreased expression of CASP9 mRNA (PMID 20230807)
- Nicotine inhibits the reaction [1-Methyl-4-phenyl-1,2,3,6-tetrahydropyridine results in increased expression of CASP9 mRNA] (PMID 20230807)
- royal jelly inhibits the reaction [Nicotine results in decreased activity of CAT protein] (PMID 30896085)
- [Nicotine co-treated with 1-Methyl-4-phenyl-1,2,3,6-tetrahydropyridine] results in increased expression of CBX5 mRNA (PMID 20230807)
- Nicotine inhibits the reaction [1-Methyl-4-phenyl-1,2,3,6-tetrahydropyridine results in increased expression of CBX5 mRNA] (PMID 20230807)
- Nicotine inhibits the reaction [Lipopolysaccharides results in increased expression of CCL2 mRNA] (PMID 22093924)
- Nicotine inhibits the reaction [Lipopolysaccharides results in increased secretion of CCL2 protein] (PMID 22093924)
- ZFP36 mutant form inhibits the reaction [Nicotine results in decreased expression of CCL2 mRNA] (PMID 22093924)
- [Nicotine co-treated with 1-Methyl-4-phenyl-1,2,3,6-tetrahydropyridine] results in decreased expression of CCNB1 mRNA (PMID 20230807)
- Nicotine inhibits the reaction [1-Methyl-4-phenyl-1,2,3,6-tetrahydropyridine results in increased expression of CCNB1 mRNA] (PMID 20230807)
- Dihydro-beta-Erythroidine inhibits the reaction [Nicotine results in decreased expression of CCND1 mRNA] (PMID 23056257)
- [Nicotine co-treated with 1-Methyl-4-phenyl-1,2,3,6-tetrahydropyridine] results in decreased expression of CCND2 mRNA (PMID 20230807)
- Nicotine inhibits the reaction [1-Methyl-4-phenyl-1,2,3,6-tetrahydropyridine results in increased expression of CCND2 mRNA] (PMID 20230807)
- [Nicotine co-treated with 1-Methyl-4-phenyl-1,2,3,6-tetrahydropyridine] results in decreased expression of CCNL2 mRNA (PMID 20230807)
- Nicotine inhibits the reaction [1-Methyl-4-phenyl-1,2,3,6-tetrahydropyridine results in increased expression of CCNL2 mRNA] (PMID 20230807)
- [Nicotine co-treated with 1-Methyl-4-phenyl-1,2,3,6-tetrahydropyridine] results in decreased expression of CD151 mRNA (PMID 20230807)
- Nicotine inhibits the reaction [1-Methyl-4-phenyl-1,2,3,6-tetrahydropyridine results in decreased expression of CD151 mRNA] (PMID 20230807)
- [Nicotine co-treated with 1-Methyl-4-phenyl-1,2,3,6-tetrahydropyridine] results in increased expression of CD44 mRNA (PMID 20230807)
- Nicotine inhibits the reaction [1-Methyl-4-phenyl-1,2,3,6-tetrahydropyridine results in increased expression of CD44 mRNA] (PMID 20230807)
- [Nicotine co-treated with 1-Methyl-4-phenyl-1,2,3,6-tetrahydropyridine] results in decreased expression of CD9 mRNA (PMID 20230807)
- Nicotine inhibits the reaction [1-Methyl-4-phenyl-1,2,3,6-tetrahydropyridine results in increased expression of CD9 mRNA] (PMID 20230807)
- [Nicotine co-treated with 1-Methyl-4-phenyl-1,2,3,6-tetrahydropyridine] results in decreased expression of CDC42 mRNA (PMID 20230807)
- Nicotine inhibits the reaction [1-Methyl-4-phenyl-1,2,3,6-tetrahydropyridine results in increased expression of CDC42 mRNA] (PMID 20230807)
- [Nicotine co-treated with Quartz] results in increased expression of CDH1 protein (PMID 36868510)
- [Nicotine co-treated with 1-Methyl-4-phenyl-1,2,3,6-tetrahydropyridine] results in decreased expression of CDH11 mRNA (PMID 20230807)
- Nicotine inhibits the reaction [1-Methyl-4-phenyl-1,2,3,6-tetrahydropyridine results in decreased expression of CDH11 mRNA] (PMID 20230807)
- [Nicotine co-treated with Quartz] results in increased expression of CDH2 protein (PMID 36868510)
- staurosporine aglycone inhibits the reaction [[Nicotine co-treated with Quartz] results in increased expression of CDH2 protein] (PMID 36868510)
- Acetylcysteine inhibits the reaction [Nicotine results in increased expression of CDKN1A mRNA] (PMID 32473187)
- Acetylcysteine inhibits the reaction [Nicotine results in increased expression of CDKN1A protein] (PMID 32473187)
- Mecamylamine inhibits the reaction [Nicotine results in increased expression of CDKN1A mRNA] (PMID 32473187)
- Mecamylamine inhibits the reaction [Nicotine results in increased expression of CDKN1A protein] (PMID 32473187)
- Acetylcysteine inhibits the reaction [Nicotine results in increased expression of CDKN2A mRNA] (PMID 32473187)
- Acetylcysteine inhibits the reaction [Nicotine results in increased expression of CDKN2A protein] (PMID 32473187)
- Mecamylamine inhibits the reaction [Nicotine results in increased expression of CDKN2A mRNA] (PMID 32473187)
- Mecamylamine inhibits the reaction [Nicotine results in increased expression of CDKN2A protein] (PMID 32473187)
- [Nicotine co-treated with 1-Methyl-4-phenyl-1,2,3,6-tetrahydropyridine] results in increased expression of CETN3 mRNA (PMID 20230807)
- Nicotine inhibits the reaction [1-Methyl-4-phenyl-1,2,3,6-tetrahydropyridine results in increased expression of CETN3 mRNA] (PMID 20230807)
- CHGA protein alternative form inhibits the reaction [Nicotine results in increased activity of CHGA promoter] (PMID 12799369, 12799369)
- Chlorisondamine inhibits the reaction [Nicotine results in increased activity of CHGA promoter] (PMID 12799369)
- PLAU inhibits the reaction [Nicotine binds to CHRNA1 protein] (PMID 19690163)
- CHRNA3 protein affects the susceptibility to Nicotine (PMID 15275829)
- CHRNA4 gene polymorphism affects the susceptibility to Nicotine (PMID 10734154)
- CHRNA4 protein affects the susceptibility to Nicotine (PMID 10942032)
- CHRNA4 protein mutant form affects the susceptibility to Nicotine (PMID 19404753)
- CHRNA4 protein mutant form results in increased susceptibility to Nicotine (PMID 16339034)
- cytisine inhibits the reaction [Nicotine results in increased expression of CHRNA4 protein] (PMID 7756618)
- Hexamethonium inhibits the reaction [Nicotine results in increased expression of CHRNA4 protein] (PMID 7756618)
- [N-(2-cyclohexyloxy-4-nitrophenyl)methanesulfonamide co-treated with Nicotine] inhibits the reaction [N-(2-cyclohexyloxy-4-nitrophenyl)methanesulfonamide results in increased expression of CHRNA4 protein] (PMID 15551346)
- Nicotine binds to and results in increased activity of [CHRNA4 protein binds to CHRNB2 protein] (PMID 19481067)
- Nicotine inhibits the reaction [1-Methyl-4-phenyl-1,2,3,6-tetrahydropyridine results in decreased expression of CHRNA4 protein] (PMID 19594327)
- Tubocurarine inhibits the reaction [Nicotine results in increased expression of CHRNA4 protein] (PMID 7756618)
- CHRNA5 gene polymorphism affects the susceptibility to Nicotine (PMID 9495872)
- CHRNA6 gene polymorphism affects the susceptibility to Nicotine (PMID 10734154)
- Nicotine inhibits the reaction [[CHRNA6 protein binds to CHRNB2 protein] which results in increased secretion of Dopamine] (PMID 17227438)
- Nicotine inhibits the reaction [Paraquat results in decreased expression of [CHRNA6 protein binds to CHRNB2 protein]] (PMID 17227438)
- [Bungarotoxins results in decreased activity of CHRNA7 protein] which results in decreased susceptibility to Nicotine (PMID 24380835)
- CHRNA7 gene polymorphism affects the susceptibility to Nicotine (PMID 9495872)
- CHRNA7 protein affects the susceptibility to Nicotine (PMID 10942032, 11893908)
- CHRNA7 protein mutant form results in increased susceptibility to Nicotine (PMID 11854451)
- [methyllycaconitine binds to and results in decreased activity of CHRNA7 protein] which results in decreased susceptibility to Nicotine (PMID 11893908)
- [triethyl-(beta-4-stilbenoxyethyl)ammonium results in decreased activity of CHRNA7 protein] which results in decreased susceptibility to Nicotine (PMID 24380835)
- CHRNB2 promotes the reaction [Nicotine results in increased expression of RYR2 mRNA] (PMID 21113126)
- CHRNB2 protein affects the susceptibility to Nicotine (PMID 14982698)
- cytisine inhibits the reaction [Nicotine results in increased expression of CHRNB2 protein] (PMID 7756618)
- Hexamethonium inhibits the reaction [Nicotine results in increased expression of CHRNB2 protein] (PMID 7756618)
- Tubocurarine inhibits the reaction [Nicotine results in increased expression of CHRNB2 protein] (PMID 7756618)
- CHRNB4 protein affects the susceptibility to Nicotine (PMID 15275829)
- [Nicotine co-treated with 1-Methyl-4-phenyl-1,2,3,6-tetrahydropyridine] results in increased expression of CIB1 mRNA (PMID 20230807)
- Nicotine inhibits the reaction [1-Methyl-4-phenyl-1,2,3,6-tetrahydropyridine results in increased expression of CIB1 mRNA] (PMID 20230807)
- [Nicotine co-treated with 1-Methyl-4-phenyl-1,2,3,6-tetrahydropyridine] results in decreased expression of CKMT1 mRNA (PMID 20230807)
- Nicotine inhibits the reaction [1-Methyl-4-phenyl-1,2,3,6-tetrahydropyridine results in increased expression of CKMT1 mRNA] (PMID 20230807)
- [Nicotine co-treated with 1-Methyl-4-phenyl-1,2,3,6-tetrahydropyridine] results in increased expression of CLCA2 mRNA (PMID 20230807)
- Nicotine inhibits the reaction [1-Methyl-4-phenyl-1,2,3,6-tetrahydropyridine results in decreased expression of CLCA2 mRNA] (PMID 20230807)
- [Nicotine co-treated with 1-Methyl-4-phenyl-1,2,3,6-tetrahydropyridine] results in decreased expression of CLSTN1 mRNA (PMID 20230807)
- Nicotine inhibits the reaction [1-Methyl-4-phenyl-1,2,3,6-tetrahydropyridine results in decreased expression of CLSTN1 mRNA] (PMID 20230807)
- [Nicotine co-treated with 1-Methyl-4-phenyl-1,2,3,6-tetrahydropyridine] results in increased expression of CNN2 mRNA (PMID 20230807)
- Nicotine inhibits the reaction [1-Methyl-4-phenyl-1,2,3,6-tetrahydropyridine results in increased expression of CNN2 mRNA] (PMID 20230807)
- CNR1 protein affects the susceptibility to Nicotine (PMID 12384171)
- [Rimonabant binds to and results in decreased activity of CNR1 protein] which results in decreased susceptibility to Nicotine (PMID 16416159)
- NGF protein affects the reaction [Nicotine results in increased expression of COL1A1 mRNA] (PMID 33082140)
- [Nicotine co-treated with 1-Methyl-4-phenyl-1,2,3,6-tetrahydropyridine] results in increased expression of COL1A1 mRNA (PMID 20230807)
- Nicotine inhibits the reaction [1-Methyl-4-phenyl-1,2,3,6-tetrahydropyridine results in increased expression of COL1A1 mRNA] (PMID 20230807)
- Nicotine promotes the reaction [Carbon Tetrachloride results in increased expression of COL1A1 mRNA] (PMID 33640489)
- Nicotine promotes the reaction [Carbon Tetrachloride results in increased expression of COL1A1 protein] (PMID 33640489)
- Nicotine promotes the reaction [Thioacetamide results in increased expression of COL1A1] (PMID 28440100)
- Nicotine promotes the reaction [Quartz results in increased expression of COL1A2 protein] (PMID 36868510)
- NGF protein affects the reaction [Nicotine results in increased expression of COL3A1 mRNA] (PMID 33082140)
- [Nicotine co-treated with 1-Methyl-4-phenyl-1,2,3,6-tetrahydropyridine] results in increased expression of COL6A1 mRNA (PMID 20230807)
- Nicotine inhibits the reaction [1-Methyl-4-phenyl-1,2,3,6-tetrahydropyridine results in increased expression of COL6A1 mRNA] (PMID 20230807)
- [Nicotine co-treated with 1-Methyl-4-phenyl-1,2,3,6-tetrahydropyridine] results in decreased expression of COX7A2L mRNA (PMID 20230807)
- Nicotine inhibits the reaction [1-Methyl-4-phenyl-1,2,3,6-tetrahydropyridine results in decreased expression of COX7A2L mRNA] (PMID 20230807)
- [Nicotine co-treated with 1-Methyl-4-phenyl-1,2,3,6-tetrahydropyridine] results in increased expression of COX7C mRNA (PMID 20230807)
- Nicotine inhibits the reaction [1-Methyl-4-phenyl-1,2,3,6-tetrahydropyridine results in decreased expression of COX7C mRNA] (PMID 20230807)
- Nicotine results in decreased expression of and results in decreased secretion of CSN2 protein (PMID 31783125)
- [Nicotine co-treated with 1-Methyl-4-phenyl-1,2,3,6-tetrahydropyridine] results in decreased expression of CST3 mRNA (PMID 20230807)
- Nicotine inhibits the reaction [1-Methyl-4-phenyl-1,2,3,6-tetrahydropyridine results in decreased expression of CST3 mRNA] (PMID 20230807)
- Carbon Tetrachloride inhibits the reaction [Nicotine results in decreased expression of CTNNB1 mRNA] (PMID 35411647)
- Nicotine inhibits the reaction [Carbon Tetrachloride results in decreased expression of CTNNB1 mRNA] (PMID 35411647)
- Nicotine promotes the reaction [Carbon Tetrachloride results in increased expression of CTNNB1 mRNA] (PMID 33640489)
- Nicotine promotes the reaction [Carbon Tetrachloride results in increased expression of CTNNB1 protein] (PMID 33640489)
- [Nicotine co-treated with 1-Methyl-4-phenyl-1,2,3,6-tetrahydropyridine] results in increased expression of CTSB mRNA (PMID 20230807)
- Nicotine inhibits the reaction [1-Methyl-4-phenyl-1,2,3,6-tetrahydropyridine results in increased expression of CTSB mRNA] (PMID 20230807)
- [Nicotine co-treated with 1-Methyl-4-phenyl-1,2,3,6-tetrahydropyridine] results in decreased expression of CTSL mRNA (PMID 20230807)
- Nicotine inhibits the reaction [1-Methyl-4-phenyl-1,2,3,6-tetrahydropyridine results in increased expression of CTSL mRNA] (PMID 20230807)
- [Nicotine co-treated with 1-Methyl-4-phenyl-1,2,3,6-tetrahydropyridine] results in increased expression of CYP11A1 mRNA (PMID 20230807)
- Nicotine inhibits the reaction [1-Methyl-4-phenyl-1,2,3,6-tetrahydropyridine results in decreased expression of CYP11A1 mRNA] (PMID 20230807)
- Vecuronium Bromide inhibits the reaction [Nicotine results in decreased expression of CYP11A1 mRNA] (PMID 31846720)
- Vecuronium Bromide inhibits the reaction [Nicotine results in decreased expression of CYP11A1 protein] (PMID 31846720)
- CYP2A5 protein results in increased metabolism of and affects the susceptibility to Nicotine (PMID 16485141)
- Ketoconazole inhibits the reaction [Nicotine inhibits the reaction [1-Methyl-4-phenyl-1,2,3,6-tetrahydropyridine results in decreased expression of CYP2D22 mRNA]] (PMID 19594327)
